cyclosporin H
Homo sapiens, Comparative Toxicogenomics Database, MeSH C050025

Interactions in context:
- cyclosporin H inhibits the reaction [N-Formylmethionine Leucyl-Phenylalanine results in increased phosphorylation of AKT1 protein] (PMID 34144024)
- cyclosporin H inhibits the reaction [Tetradecanoylphorbol Acetate results in increased phosphorylation of AKT1 protein] (PMID 34144024)
- cyclosporin H inhibits the reaction [N-Formylmethionine Leucyl-Phenylalanine results in increased secretion of CTSG protein] (PMID 34144024)
- cyclosporin H inhibits the reaction [N-Formylmethionine Leucyl-Phenylalanine results in increased phosphorylation of MAPK1 protein] (PMID 34144024)
- cyclosporin H inhibits the reaction [N-Formylmethionine Leucyl-Phenylalanine results in increased phosphorylation of MAPK3 protein] (PMID 34144024)
- cyclosporin H inhibits the reaction [N-Formylmethionine Leucyl-Phenylalanine results in increased phosphorylation of SRC protein] (PMID 34144024)

Effects on cell and tissue processes:
- cyclosporin H inhibits the reaction [[N-Formylmethionine Leucyl-Phenylalanine results in increased superoxide anion generation] which results in increased abundance of Superoxides], in Neutrophils (PMID 34144024)
